GLUTATHIONE_S-TRANSFERASE_FAMILY_PHI_FAMILY
Arabidopsis thaliana, PlantGSEA

Glutathione S-transferase Family ,Phi family

Collection: other

Genes (13):
- ATGSTF13 (Glutathione S-transferase family protein)
- GSTF10 (glutathione S-transferase PHI 10)
- GSTF11 (glutathione S-transferase F11)
- GSTF12 (glutathione S-transferase phi 12)
- GSTF14 (glutathione S-transferase (class phi) 14)
- GSTF2 (glutathione S-transferase PHI 2)
- GSTF3 (glutathione S-transferase F3)
- GSTF4 (glutathione S-transferase F4)
- GSTF5 (glutathione S-transferase (class phi) 5)
- GSTF6 (glutathione S-transferase 6)
- GSTF7 (glutathione S-transferase 7)
- GSTF8 (glutathione S-transferase phi 8)
- GSTF9 (glutathione S-transferase PHI 9)
